Tsfm (MGI:MGI:1913649)
GO-CAM causal activity model. Organism: Mus musculus.

Other statements:
- Tsfm (located in mitochondrion) [PMID 18614015]